Pathway figure: Pexmetinib suppresses osteoclast formation and breast cancer induced osteolysis via P38/STAT3 signal pathway
Paper: Pexmetinib suppresses osteoclast formation and breast cancer induced osteolysis via P38/STAT3 signal pathway. Zhiwei Jie, et al. J Bone Oncol. 2022 Aug;35:100439. PMC9253705, F40
Possible Homo sapiens genes, matched automatically to the figure's text: NFATC1, 100187907, CTSK, STAT3, MMP2

Caption: Figure
